A KEGG ortholog group

[Pathways]
  Protein processing in endoplasmic reticulum (map04141)
  Human papillomavirus infection (map05165)

[Diseases]
  Deafness, dystonia, and cerebral hypomyelination (H02287)

[Functional classification]
  KEGG Orthology (KO) > Brite Hierarchies > Protein families: genetic information processing > Membrane trafficking
  Membrane trafficking > Autophagy > ER-phagy > ER stress-related proteins

This ortholog is B-cell receptor-associated protein 31.
KEGG ortholog K14009
Symbol: BCAP31, BAP31

[Genes in model organisms]
  Homo sapiens (human): BCAP31
  Mus musculus (house mouse): Bcap31
  Drosophila melanogaster (fruit fly): CG13887
  Caenorhabditis elegans (nematode): Y54G2A.18
  Saccharomyces cerevisiae (budding yeast): YET3
  Arabidopsis thaliana (thale cress): AT1G11905, AT3G07190, AT3G20450, AT5G42570, AT5G48660
  Rattus norvegicus (rat): Bcap31
  Danio rerio (zebrafish): bcap31
  Oryza sativa japonica (Japanese rice): 4329170, 4334781, 4338268, 4341009, 9270888

[Cross-references]
  TC: 3.A.5.8 3.A.5.9

[References]
  Wang B et al. BAP31 interacts with Sec61 translocons and promotes retrotranslocation of CFTRDeltaF508 via the derlin-1 complex. Cell 133:1080-92 (2008) doi:10.1016/j.cell.2008.04.042
  Annaert WG et al. Export of cellubrevin from the endoplasmic reticulum is controlled by BAP31. J Cell Biol 139:1397-410 (1997) PMID:9396746
  Adachi T et al. The specificity of association of the IgD molecule with the accessory proteins BAP31/BAP29 lies in the IgD transmembrane sequence. EMBO J 15:1534-41 (1996) PMID:8612576
